ZNF321P: innate immunity interactions
Curated in InnateDB. Organism: Homo sapiens.

- Phosphorylation of ZNF321P by SRPK1 (phosphorylation reaction; SRPK1 as enzyme, ZNF321P as enzyme target). protein kinase assay, PMID 23602568